Regulon: Glycine regulon
Organism: Clostridium botulinum A str. ATCC 3502
Source: RegPrecise 3
Regulator type: RNA regulatory element
Size: 8 genes in 1 operons
Method: comparative genomics reconstruction; positions are relative to the first gene's start codon
Biological process: Glycine metabolism
Effector: Glycine
Regulator family: RF00504
Regulog: Glycine - Clostridiaceae

Regulated operons:
- grdX-grdE-grdB-trxB-trxA-grdA-grdC-grdD. Element: TATCCTTATAGGATA... at -239 (score 20.8); GACAAAACTCTGGAA... at -159 (score 38.9). Genes: grdX (CBO1255): putative glycine reductase complex component; grdE (CBO1256): Glycine reductase component B (EC 1.21.4.2); grdB (CBO1257): Glycine reductase complex component B gamma subunit; trxB (CBO1259): Thioredoxin reductase (EC 1.8.1.9); trxA (CBO1260): Thioredoxin; grdA (CBO1261): Glycine reductase complex protein A; grdC (CBO1263): Glycine reductase component C chain 1; grdD (CBO1264): Glycine reductase component C chain 2.
